A KEGG ortholog group

Reactions catalysed:
ATP + Pantetheine <=> ADP + Pantetheine 4'-phosphate (R02971)
ATP + Pantothenate <=> ADP + D-4'-Phosphopantothenate (R03018)
ATP + N-((R)-Pantothenoyl)-L-cysteine <=> ADP + (R)-4'-Phosphopantothenoyl-L-cysteine (R04391)

Pathways:
Pantothenate and CoA biosynthesis (map00770)
Metabolic pathways (map01100)
Biosynthesis of cofactors (map01240)

Modules:
Coenzyme A biosynthesis, pantothenate => CoA (M00120)

Functional classification:
Enzymes > 2. Transferases > 2.7  Transferring phosphorus-containing groups > 2.7.1  Phosphotransferases with an alcohol group as acceptor > 2.7.1.33  pantothenate kinase

The ortholog described above: type I pantothenate kinase
KEGG ortholog K00867
Symbol: coaA
EC: 2.7.1.33

Genes in model organisms:
Escherichia coli K-12 MG1655: coaA
Bacillus subtilis subsp. subtilis 168: coaA
Mycobacterium tuberculosis H37Rv: coaA

Cross-references:
COG: COG1072
GO: 0004594

References:
Song WJ and Jackowski S. Cloning, sequencing, and expression of the pantothenate kinase (coaA) gene of Escherichia coli. J Bacteriol 174:6411-7 (1992) PMID:1328157
